Ntm
Organism: Mus musculus
Protein name: Neurotrimin

Receptors in cell-cell communication lists:
1. Ntm (Neurotrimin): listed by ConnectomeDB2025; inferred from the human pair; PMID 30956130, 9801370